Reactive Oxygen Species
Rodentia, Comparative Toxicogenomics Database, MeSH D017382

Interactions in context:
- CAT protein results in increased metabolism of Reactive Oxygen Species (PMID 23207165)
